2,2',3-Trihydroxybiphenyl (cpd02240) in ModelSEED biochemistry

formula C12H10O3, charge 0, mass 202.0; SMILES Oc1ccccc1-c1cccc(O)c1O; InChIKey USBNIYMZDQVDSO-UHFFFAOYSA-N

Synonyms: 2,2',3-biphenyltriol; 3-(2-hydroxyphenyl)catechol; [1,1'-biphenyl]-2,2',3-triol; biphenyl-2,2',3-triol

KEGG C03569; MetaCyc CPD-927; ChEBI 28517

Formed in:
- NADH + O2 + H+ + Dibenzofuran => NAD + 2,2',3-Trihydroxybiphenyl (rxn03734, EC 1.14.12.-)
- NADH + O2 + H+ + 2,2'-Dihydroxybiphenyl => H2O + NAD + 2,2',3-Trihydroxybiphenyl (rxn23423, EC 1.14.13.44)
Consumed in:
- O2 + 2,2',3-Trihydroxybiphenyl => H+ + 2-Hydroxy-6-oxo-6-(2-hydroxyphenyl)-hexa-2,4-dienoate (rxn03711, EC 1.13.11.-)
- NADH + O2 + H+ + 2,2',3-Trihydroxybiphenyl => H2O + NAD + 2,2',3,3'-tetrahydroxybiphenyl (rxn23438, EC 1.14.13.-)